Automatic matches of the figure's words to Homo sapiens gene names (unchecked): AKT1, AKT2, AKT3, MTOR, PRKAA1, PRKAA2, PRKAB1, PRKAB2, PRKAG1, PRKAG2, PRKAG3, ACACA, BMS1, ACACB

Caption: Summary of possible mechanisms in parental (PT) and butyrate-resistant (BR) colon cancer cells. p-, phospho-.
Paper: Regulation of Butyrate-Induced Resistance through AMPK Signaling Pathway in Human Colon Cancer Cells. Hee Young Yoo, et al. Biomedicines. 2021 Nov;9(11):1604. PMC8615665, F8
Pathway figure: Butyrate-Induced Resistance through AMPK Signaling Pathway in Human Colon Cancer Cells
